MNXR189840: Ribokinase

Reaction: D-ribose + H(+) + ATP = alpha-D-ribofuranose 5-phosphate + ADP
Mass and charge balanced.
EC numbers: 2.7.1.15 (ribokinase)

The same reaction in each source database:
- BiGG RBK (Ribokinase): ADP C10H12N5O10P2 + H+ + Alpha-D-Ribose 5-phosphate = ATP C10H12N5O13P3 + D-Ribose
- BiGG RBK2 (Ribokinase reversible): ADP C10H12N5O10P2 + Alpha-D-Ribose 5-phosphate = ATP C10H12N5O13P3 + D-Ribose
- BiGG RBKrg (Ribokinase,glycosomal): ADP C10H12N5O10P2 + H+ + Alpha-D-Ribose 5-phosphate = ATP C10H12N5O13P3 + D-Ribose
- KEGG R01051 (ATP:D-ribose 5-phosphotransferase): ATP + D-Ribose <=> ADP + D-Ribose 5-phosphate
- MetaCyc RIBOKIN-RXN: D-ribofuranose + ATP => D-ribofuranose 5-phosphate + ADP + H+
- Rhea 13697: D-ribose + ATP = D-ribose 5-phosphate + ADP + H(+)
- ModelSEED rxn00772 (ATP:D-ribose 5-phosphotransferase; R01051; Ribokinase; ribokinase reversible): ATP + D-Ribose = ADP + H+ + ribose-5-phosphate
- ModelSEED rxn30058 (ribokinase; RBK): ATP + D-Ribose = ADP + H+ + alpha-D-Ribose 5-phosphate
- ModelSEED rxn33469 (Ribokinase; ATP:D-ribose 5-phosphotransferase; ribokinase reversible; rxn1047_p): ATP + D-Ribose = ADP + H+ + ribose-5-phosphate
